Relations of Homo sapiens SDSL in Comparative Toxicogenomics Database, through Pathway Commons
This database curates links between chemicals and genes. Its gene-to-gene pairs are inferred by rule, often only because both genes are linked to the same chemical, so the cited papers may not show a direct effect.

SDSL has its expression controlled by FGF2 [PMID 37664457]; NOG [PMID 27188386].
SDSL is affected by Aflatoxin B2 alpha [PMID 30157460]; N(alpha)-methyl-L-tryptophan [PMID 31054353]; aflatoxin B1 [PMID 20106945]; aristolochic acid A [PMID 33212167]; belinostat [PMID 26272509, 27188386]; benzo[a]pyrene [PMID 20106945, 27195522, 27901495, 32234424]; bisphenol A [PMID 29275510, 34947998]; copper(II) sulfate [PMID 19549813]; dorsomorphin [PMID 27188386]; ethyl methanesulfonate [PMID 23649840]; formaldehyde [PMID 23649840]; gallic acid [PMID 34408198]; hydrogen peroxide [PMID 20044591]; ivermectin [PMID 32959892]; paracetamol [PMID 21420995, 29067470]; perfluorononanoic acid [PMID 32588087]; perfluorooctane-1-sulfonic acid [PMID 32588087]; resorcinol [PMID 22623647]; sunitinib [PMID 31533062]; thapsigargin [PMID 29453283]; tunicamycin [PMID 29453283]; valproic acid [PMID 23179753, 25979313, 26272509, 27188386, 29427782].